HMGN3 (high mobility group nucleosomal binding domain 3)
Homo sapiens, OmniPath curated transcription factor targets

Targets, with the resources that list them (105):
- NBPF1 (NBPF member 1): ENCODE-proximal
- TRMT2A (tRNA methyltransferase 2A): ENCODE-proximal
- CA5A (carbonic anhydrase 5A): ENCODE-distal
- DGCR6L (DiGeorge syndrome critical region gene 6 like): ENCODE-proximal
- YPEL1 (yippee like 1): ENCODE-proximal
- MST1 (macrophage stimulating 1): ENCODE-distal
- MED15 (mediator complex subunit 15): DoRothEA, ENCODE-proximal, ReMap
- RANBP1 (RAN binding protein 1): DoRothEA, ENCODE-proximal, ReMap
- SULT2A1 (sulfotransferase family 2A member 1): ENCODE-distal
- UBAC1 (UBA domain containing 1): ENCODE-distal
- MAPK1 (mitogen-activated protein kinase 1): ENCODE-proximal
- PPOX (protoporphyrinogen oxidase): ENCODE-proximal
- SEPTIN5 (septin 5): DoRothEA, ENCODE-proximal, ReMap
- GPX2 (glutathione peroxidase 2): ENCODE-distal
- ERBB3 (erb-b2 receptor tyrosine kinase 3): ENCODE-distal
- BHLHE40 (basic helix-loop-helix family member e40): DoRothEA, ENCODE-proximal, ReMap
- EBI3 (Epstein-Barr virus induced 3): ENCODE-distal
- FABP3 (fatty acid binding protein 3): ENCODE-distal
- CCDC116 (coiled-coil domain containing 116): ENCODE-proximal
- SULT1A4 (sulfotransferase family 1A member 4): ENCODE-distal
- SULT1A2 (sulfotransferase family 1A member 2): ENCODE-distal
- ANKRD30BL (ankyrin repeat domain 30B like): ENCODE-proximal
- NUP214 (nucleoporin 214): ENCODE-proximal
- JUNB (JunB proto-oncogene, AP-1 transcription factor subunit): ENCODE-proximal
- RTL10 (retrotransposon Gag like 10): ENCODE-proximal
- RSPH14 (radial spoke head 14 homolog): ENCODE-proximal
- EDN1 (endothelin 1): ENCODE-distal
- ANK1 (ankyrin 1): ENCODE-proximal
- AKR1C1 (aldo-keto reductase family 1 member C1): ENCODE-distal
- ASPSCR1 (ASPSCR1 tether for SLC2A4, UBX domain containing): DoRothEA, ENCODE-distal, ReMap
- PPM1F (protein phosphatase, Mg2+/Mn2+ dependent 1F): ENCODE-proximal
- LZTR1 (leucine zipper like post translational regulator 1): DoRothEA, ENCODE-proximal, ReMap
- FIBCD1 (fibrinogen C domain containing 1): DoRothEA, ENCODE-proximal, ReMap
- CRKL (CRK like proto-oncogene, adaptor protein): ENCODE-proximal
- ZNF74 (zinc finger protein 74): ENCODE-proximal
- PMF1 (polyamine modulated factor 1): ENCODE-proximal
- FGL1 (fibrinogen like 1): ENCODE-distal
- AOC3 (amine oxidase copper containing 3): ENCODE-distal
- AMN (amnion associated transmembrane protein): ENCODE-distal
- TOP3B (DNA topoisomerase III beta): ENCODE-proximal
- GSE1 (Gse1 coiled-coil protein): DoRothEA, ENCODE-proximal, ReMap
- RAB36 (RAB36, member RAS oncogene family): ENCODE-proximal
- ZNF280B (zinc finger protein 280B): ENCODE-proximal
- CCL14 (C-C motif chemokine ligand 14): ENCODE-distal
- MRPL40 (mitochondrial ribosomal protein L40): ENCODE-proximal
- UBE2L3 (ubiquitin conjugating enzyme E2 L3): ENCODE-proximal
- DDAH2 (DDAH family member 2, ADMA-independent): ENCODE-proximal
- DNAJB2 (DnaJ heat shock protein family (Hsp40) member B2): ENCODE-proximal
- G6PC1 (glucose-6-phosphatase catalytic subunit 1): ENCODE-distal
- SDF2L1 (stromal cell derived factor 2 like 1): ENCODE-proximal
- NFE2L2 (NFE2 like bZIP transcription factor 2): ENCODE-proximal
- LYL1 (LYL1 basic helix-loop-helix family member): ENCODE-proximal
- SDE2 (spliceosome associated SDE2): ENCODE-proximal
- TANGO2 (transport and golgi organization 2 homolog): DoRothEA, ENCODE-proximal, ReMap
- ARVCF (ARVCF delta catenin family member): DoRothEA, ENCODE-proximal, ReMap
- FASTK (Fas activated serine/threonine kinase): ENCODE-proximal
- CD7 (CD7 molecule): ENCODE-distal
- SLC25A1 (solute carrier family 25 member 1): ENCODE-proximal
- BCR (BCR activator of RhoGEF and GTPase): ENCODE-proximal
- DGCR8 (DGCR8 microprocessor complex subunit): ENCODE-proximal
- PRAME (PRAME nuclear receptor transcriptional regulator): ENCODE-proximal
- NOTUM (notum, palmitoleoyl-protein carboxylesterase): ENCODE-distal
- SLC39A5 (solute carrier family 39 member 5): ENCODE-distal
- ARHGEF10L (Rho guanine nucleotide exchange factor 10 like): ENCODE-distal
- ESYT2 (extended synaptotagmin 2): ENCODE-proximal
- VWA7 (von Willebrand factor A domain containing 7): ENCODE-proximal
- BRCA1 (BRCA1 DNA repair associated): ENCODE-distal
- YDJC (YdjC chitooligosaccharide deacetylase homolog): ENCODE-proximal
- HIRA (histone cell cycle regulator): ENCODE-proximal
- DGCR2 (DiGeorge syndrome critical region gene 2): ENCODE-proximal
- ELOVL2 (ELOVL fatty acid elongase 2): ENCODE-distal
- FGFR3 (fibroblast growth factor receptor 3): ENCODE-distal
- DDIT4 (DNA damage inducible transcript 4): ENCODE-proximal
- SNAP29 (synaptosome associated protein 29): ENCODE-proximal
- LSR (lipolysis stimulated lipoprotein receptor): ENCODE-distal
- CORO1C (coronin 1C): ENCODE-distal
- INSIG1 (insulin induced gene 1): ENCODE-proximal
- ADARB1 (adenosine deaminase RNA specific B1): ENCODE-proximal
- QRFP (pyroglutamylated RFamide peptide): ENCODE-proximal
- AIF1L (allograft inflammatory factor 1 like): ENCODE-proximal
- QKI (QKI, KH domain containing RNA binding): ENCODE-distal
- HYAL1 (hyaluronidase 1): ENCODE-distal
- CEACAM1 (CEA cell adhesion molecule 1): ENCODE-distal
- DPEP1 (dipeptidase 1): ENCODE-distal
- ETV4 (ETS variant transcription factor 4): ENCODE-distal
- JUND (JunD proto-oncogene, AP-1 transcription factor subunit): ENCODE-proximal
- GP1BB (glycoprotein Ib platelet subunit beta): ENCODE-proximal
- MTHFR (methylenetetrahydrofolate reductase): ENCODE-proximal
- TRIM50 (tripartite motif containing 50): ENCODE-distal
- PHF19 (PHD finger protein 19): DoRothEA, ENCODE-proximal, ReMap
- PI4KA (phosphatidylinositol 4-kinase alpha): ENCODE-proximal
- MTTP (microsomal triglyceride transfer protein): ENCODE-distal
- THAP7 (THAP domain containing 7): ENCODE-proximal
- NKD1 (NKD inhibitor of Wnt signaling pathway 1): ENCODE-distal
- CLCN6 (Cl-/H+ antiporter 6): ENCODE-proximal
- PPIL2 (peptidylprolyl isomerase like 2): ENCODE-proximal
- GNB1L (G protein subunit beta 1 like): ENCODE-proximal
- KLHL22 (kelch like family member 22): ENCODE-proximal
- SULT1A1 (sulfotransferase family 1A member 1): ENCODE-distal
- ADH6 (alcohol dehydrogenase 6 (class V)): ENCODE-distal
- ACTB (actin beta): ENCODE-proximal
- FAM78A (family with sequence similarity 78 member A): ENCODE-proximal
- ETFB (electron transfer flavoprotein subunit beta): ENCODE-distal
- SLC2A5 (solute carrier family 2 member 5): ENCODE-distal
- GNAZ (G protein subunit alpha z): ENCODE-proximal
